IscR regulon
Escherichia coli K-12 MG1655, RegulonDB 14.5

The transcription factor IscR, for "Iron-sulfur cluster Regulator," is negatively autoregulated, and it contains an iron-sulfur cluster that could act as a sensor of iron-sulfur cluster assembly. This protein regulates the expression of the operons that encode components of a secondary pathway of iron-sulfur cluster assembly, iron-sulfur proteins, anaerobic respiration enzymes, and biofilm formation IscR is a member of the Rrf2 family and carries a predicted N-terminal helix-turn-helix DNA-binding motif and three conserved cysteines in its C terminus. IscR is a dimer in solution and it contains the [2Fe-2S]1+ cluster when purified under anaerobic conditions. This [2Fe-2S]1+ cluster has an unusual (Cys)3(His)1 ligand scheme and is essential for cluster ligation. Some proteins, such as SufB, IscU, EprA, and IscA, are involved in the assembly and transfer of the [2Fe-2S]cluster to IscR. Two types of DNA-binding sites have been described for IscR: type 1 and type 2.

Encoded by: iscR
Also called: IscR; YfhP
Active forms: IscR, DNA-binding transcriptional repressor IscR-a [2Fe-2S] iron-sulfur cluster
Effectors that activate it: a [2Fe-2S] iron-sulfur cluster
Regulator type: transcription factor
Targets: 33 genes (11 activated, 22 repressed, 0 both)
Site symmetry: inverted-repeat
Sequences: binding site in capitals, flanks in lower case

Regulated transcription units and genes:
- rnlAB (promoter rnlAp2, sigma70): rnlA, CP4-57 prophage; RNase LS, toxin of the RnlAB toxin-antitoxin system; rnlB, CP4-57 prophage; antitoxin RnlB
    repressor, site taaatttagcAAATCAATACACTTCAGGGGGGTATtattgtagag at -29.5 from the transcription start; strong evidence (a person inferred or reviewed a computer inference of sequence function based on similarity to a consensus sequence.; binding of purified proteins; gene expression analysis). PMID 20421606
- nrdHIEF (promoter nrdHp, sigma70): nrdH, glutaredoxin-like protein NrdH; nrdI, dimanganese-tyrosyl radical cofactor maintenance flavodoxin NrdI; nrdE, ribonucleoside-diphosphate reductase 2 subunit α; nrdF, ribonucleoside-diphosphate reductase 2 subunit β
    activator; weak evidence (gene expression analysis). PMID 21338418
- hyaABCDEF (promoter hyaAp, sigma70): hyaA, hydrogenase 1 small subunit; hyaB, hydrogenase 1 large subunit; hyaC, hydrogenase 1 cytochrome b subunit; hyaD, putative hydrogenase 1 maturation protease HyaD; hyaE, putative HyaA chaperone; hyaF, protein HyaF
    repressor, site taaaagataaATCCACACAGTTTGTATTGTTTTGTgcaaaagttt at -39.0 from the transcription start; strong evidence (a person inferred or reviewed a computer inference of sequence function based on similarity to a consensus sequence.; binding of purified proteins; gene expression analysis; high-throughput dna affinity purification (dap) sequencing). PMID 23065979, 34824476
    repressor, site cgctaaaagaTAAATCCACACAGTTTGTATTGTTTtgtgcaaaag at -42.0 from the transcription start; strong evidence (binding of purified proteins; gene expression analysis; high-throughput dna affinity purification (dap) sequencing). PMID 16677314, 34824476
- torT: torT, periplasmic trimethylamine-N-oxide binding protein
    repressor when bound to a [2Fe-2S] iron-sulfur cluster, site catctagcatAAAGCCTTATTATTGATGAGGCTATcatgcgcgta at -14.0 from the first gene; confirmed evidence (automated inference based on sequence pattern discovery; high-throughput chip-seq evidence; binding of purified proteins; gene expression analysis; high-throughput expression microarray evidence). PMID 29502970
- hyaABCDEF (promoter hyaAp2, sigma38): hyaA, hydrogenase 1 small subunit; hyaB, hydrogenase 1 large subunit; hyaC, hydrogenase 1 cytochrome b subunit; hyaD, putative hydrogenase 1 maturation protease HyaD; hyaE, putative HyaA chaperone; hyaF, protein HyaF
    repressor, site taaaagataaATCCACACAGTTTGTATTGTTTTGTgcaaaagttt at -39.0 from the transcription start; strong evidence (a person inferred or reviewed a computer inference of sequence function based on similarity to a consensus sequence.; binding of purified proteins; gene expression analysis; high-throughput dna affinity purification (dap) sequencing). PMID 23065979, 34824476
    repressor, site cgctaaaagaTAAATCCACACAGTTTGTATTGTTTtgtgcaaaag at -42.0 from the transcription start; strong evidence (binding of purified proteins; gene expression analysis; high-throughput dna affinity purification (dap) sequencing). PMID 16677314, 34824476
- sufABCDSE (promoter sufAp, sigma70): sufA, iron-sulfur cluster insertion protein SufA; sufB, Fe-S cluster scaffold complex subunit SufB; sufC, Fe-S cluster scaffold complex subunit SufC; sufD, Fe-S cluster scaffold complex subunit SufD; sufS, L-cysteine desulfurase; sufE, sulfur carrier protein SufE
    activator, site ttttacggtaAAGCCCCTGCGTTTGCTGGGTTGAActgataatca at -42.5 from the transcription start; confirmed evidence (a person inferred or reviewed a computer inference of sequence function based on similarity to a consensus sequence.; binding of purified proteins; site mutation; inferred from mutant phenotype; gene expression analysis). PMID 15009899, 16677314, 16824106, 21143317, 32415118, 25266384
    activator, site ttagcgtgccTGTTAACCCACACATCAGGGTCTATgcttattaaa at -104.5 from the transcription start; strong evidence (binding of purified proteins; gene expression analysis). PMID 16824106, 21143317, 32415118
    activator, site cttagataatAACCATTATCTAACAATGAGATACCtaattcttag at -145.5 from the transcription start; strong evidence (binding of purified proteins; gene expression analysis). PMID 16824106, 21143317, 32415118
- iscRSUA (promoter iscRp, sigma70): iscR, DNA-binding transcriptional dual regulator IscR; iscS, cysteine desulfurase IscS; iscU, scaffold protein for [Fe-S] cluster assembly; iscA, iron-sulfur cluster insertion protein IscA
    repressor when bound to a [2Fe-2S] iron-sulfur cluster, site tgaaggttaaATACCCGACTAAATCAGTCAAGTAAatagttgacc at -53.0 from the transcription start; confirmed evidence (binding of purified proteins; site mutation; gene expression analysis; beta-galactosidase reporter gene assay evidence). PMID 16677314, 16824106, 23075318, 38193660
    repressor when bound to a [2Fe-2S] iron-sulfur cluster, site agtcaagtaaATAGTTGACCAATTTACTCGGGAATgtcagacttg at -28.0 from the transcription start; confirmed evidence (binding of purified proteins; site mutation; gene expression analysis; beta-galactosidase reporter gene assay evidence). PMID 16677314, 16824106, 23075318, 38193660, 11742080
- napFDAGHBC (promoter napFp3): napF, ferredoxin-type protein; napD, NapA signal peptide-binding chaperone NapD; napA, periplasmic nitrate reductase subunit NapA; napG, ferredoxin-type protein NapG; napH, ferredoxin-type protein NapH; napB, periplasmic nitrate reductase cytochrome c550 protein; napC, menaquinol—cytochrome c reductase NapC
    repressor, site aaatatatttATAACCATTTGAAATGTGAGCAAAAgcccgttttt at 7.0 from the transcription start; strong evidence (binding of purified proteins; gene expression analysis). PMID 16677314
- ydiU (promoter ydiUp): selO, protein adenylyltransferase SelO
    activator, site tggttcagcgATAACCCTTCTGTTTGCTGGTGTTTaagacgagag at -44.0 from the transcription start; strong evidence (binding of purified proteins; gene expression analysis). PMID 16677314
- erpA (promoter erpAp): erpA, iron-sulfur cluster insertion protein ErpA
    repressor, site gccagcgagaATACTTGAACGAAATACCAGGGTATtagataatgg at -28.0 from the transcription start; strong evidence (binding of purified proteins; gene expression analysis). PMID 16677314
- nfuA (promoter nfuAp1): nfuA, iron-sulfur cluster carrier protein NfuA
    repressor, site tgggcgtattATAACCAACTAAAATAGTCAACTATtaggccatta at 4.0 from the transcription start; strong evidence (binding of purified proteins; gene expression analysis). PMID 16677314
